Reaction catalysed:
- dTDP-4-amino-4,6-dideoxy-alpha-D-glucose + acetyl-CoA = dTDP-4-acetamido-4,6-dideoxy-alpha-D-glucose + CoA + H(+)
Rhea reactions: dTDP-4-amino-4,6-dideoxy-alpha-D-glucose + acetyl-CoA = dTDP-4-acetamido-4,6-dideoxy-alpha-D-glucose + CoA + H(+) (RHEA:34531)
Pathways recorded on its proteins:
- Bacterial outer membrane biogenesis; lipopolysaccharide biosynthesis (1)

Swiss-Prot proteins (1 in 1 organisms):
- Escherichia coli: vioB (Q9XCW3)

This is EC 2.3.1.209, dTDP-4-amino-4,6-dideoxy-D-glucose acyltransferase.
Class: Transferases (EC 2.-.-.-) > Acyltransferases (EC 2.3.-.-) > Transferring groups other than amino-acyl groups (EC 2.3.1.-)
Comments:
- The non-activated product, 4-acetamido-4,6-dideoxy-alpha-D-glucose, is part of the O antigens of Shigella dysenteriae type 7 and Escherichia coli O7.
